# hsa-miR-3686

Organism: Homo sapiens
Source: miRTarBase
Content: experimentally tested microRNA to target interactions; genes are those of the organism named

Repressed targets with strong evidence (1):
- PLK1 (polo like kinase 1): Luciferase reporter assay, Western blot; PMID 26090465

Weak evidence from HITS-CLIP, PMID 19536157 (10):
CALML4 MOGAT1 MSX2 NIPAL2 PODXL SELE SMIM14 VKORC1L1 XRCC2 ZNF449

Weak evidence from HITS-CLIP, PMID 23313552 (6):
- CCDC71L (coiled-coil domain containing 71 like)
- CHD9 (chromodomain helicase DNA binding protein 9)
- HMGN1 (high mobility group nucleosome binding domain 1)
- LYRM7 (LYR motif containing 7)
- TFDP2 (transcription factor Dp-2)
- TM4SF1 (transmembrane 4 L six family member 1)

Weak evidence from HITS-CLIP, PMID 23824327 (18):
- AEBP2 (AE binding protein 2)
- IRAG1 (inositol 1,4,5-triphosphate receptor associated 1)
- TNNC1 (troponin C1, slow skeletal and cardiac type)
- FOXN3 (forkhead box N3)
- EIF2B2 (eukaryotic translation initiation factor 2B subunit beta)
- TET1 (tet methylcytosine dioxygenase 1)
- ZNF383 (zinc finger protein 383)
- PDCL3 (phosducin like 3)
- RASL11B (RAS like family 11 member B)
- BCL10 (BCL10 immune signaling adaptor)
- EDARADD (EDAR associated via death domain)
- GRIK4 (glutamate ionotropic receptor kainate type subunit 4)
- CLN8 (CLN8 transmembrane ER and ERGIC protein)
- CLIC5 (CLIC family member 5)
- CYP20A1 (cytochrome P450 family 20 subfamily A member 1)
- PAK6 (p21 (RAC1) activated kinase 6)
- PRR13 (proline rich 13)
- ST6GALNAC1 (ST6 N-acetylgalactosaminide alpha-2,6-sialyltransferase 1)

Weak evidence from HITS-CLIP, PMID 27418678 (3):
EPC1 TNC TRIM38

Weak evidence from PAR-CLIP, PMID 20371350 (5):
- AK4 (adenylate kinase 4)
- FGF2 (fibroblast growth factor 2)
- HGFAC (HGF activator)
- N4BP1 (NEDD4 binding protein 1)
- ZBTB46 (zinc finger and BTB domain containing 46)

Weak evidence from PAR-CLIP, PMID 21572407 (7):
DDIT4, EIF4G2, FAM217B, PBRM1, RBBP7, REL, TMEM101

Weak evidence from PAR-CLIP, PMID 22012620 (8):
- TRIM71 (tripartite motif containing 71)
- GYPA (glycophorin A (MNS blood group))
- QSER1 (glutamine and serine rich 1)
- RPL28 (ribosomal protein L28)
- PLBD2 (phospholipase B domain containing 2)
- GALNT3 (polypeptide N-acetylgalactosaminyltransferase 3)
- IRF2 (interferon regulatory factor 2)
- DPP8 (dipeptidyl peptidase 8)

Weak evidence from PAR-CLIP, PMID 22100165 (6):
- BACE2 (beta-secretase 2)
- MSH3 (mutS homolog 3)
- NPTX2 (neuronal pentraxin 2)
- P2RY10 (P2Y receptor family member 10)
- RNF20 (ring finger protein 20)
- ZNF418 (zinc finger protein 418)

Weak evidence from PAR-CLIP, PMID 23446348 (8):
- FOXK2 (forkhead box K2)
- USP42 (ubiquitin specific peptidase 42)
- GRAMD1B (GRAM domain containing 1B)
- CREBRF (CREB3 regulatory factor)
- KLHL36 (kelch like family member 36)
- NIPA1 (NIPA magnesium transporter 1)
- SRP9 (signal recognition particle 9)
- AKAP11 (A-kinase anchoring protein 11)

Weak evidence from PAR-CLIP, PMID 23592263 (7):
BTF3L4, DUSP2, ETF1, MIDN, MIER1, RAC1, SOCS5

Weak evidence from PAR-CLIP, PMID 24398324 (2):
DNAJB6, GIGYF1

Weak evidence from PAR-CLIP, PMID 26701625 (3):
- ZFP36L1 (ZFP36 like 1 zinc finger CCCH-type)
- TNRC18 (trinucleotide repeat containing 18)
- KCTD5 (potassium channel tetramerization domain containing 5)
